Organism: Mesorhizobium sp. BNC1
Source: RegPrecise 3
Regulator type: Transcription factor
Regulation mode: repressor
Size: 17 genes in 7 operons
Method: comparative genomics reconstruction; positions are relative to the first gene's start codon

Regulated operons:
- mgsA-glk. Site: AGCTTCAATCGATTTAGGAG at -40 (score 4.8). Genes: mgsA (Meso_3595): Methylglyoxal synthase (EC 4.2.3.3); glk (Meso_3594): Glucokinase (EC 2.7.1.2).
- sdhC-sdhD-sdhA-sdhB. Site: AACTTCAATCGATTCAGTCG at -157 (score 4.7). Genes: sdhC (Meso_3246): Succinate dehydrogenase cytochrome b-556 subunit; sdhD (Meso_3245): Succinate dehydrogenase hydrophobic membrane anchor protein; sdhA (Meso_3244): Succinate dehydrogenase flavoprotein subunit (EC 1.3.99.1); sdhB (Meso_3243): Succinate dehydrogenase iron-sulfur protein (EC 1.3.99.1).
- mdh-sucC-sucD-sucA-sucB. Site: CCATCTAAACGATTGAAAAA at -158 (score 5). Genes: mdh (Meso_3395): Malate dehydrogenase (EC 1.1.1.37); sucC (Meso_3396): Succinyl-CoA ligase [ADP-forming] beta chain (EC 6.2.1.5); sucD (Meso_3397): Succinyl-CoA ligase [ADP-forming] alpha chain (EC 6.2.1.5); sucA (Meso_3398): 2-oxoglutarate dehydrogenase E1 component (EC 1.2.4.2); sucB (Meso_3399): Dihydrolipoamide succinyltransferase component (E2) of 2-oxoglutarate dehydrogenase complex (EC 2.3.1.61).
- zwf-pgl-edd. Site: TTATTAAATCGATTAGACTA at -53 (score 5.2). Genes: zwf (Meso_0159): Glucose-6-phosphate 1-dehydrogenase (EC 1.1.1.49); pgl (Meso_0158): 6-phosphogluconolactonase (EC 3.1.1.31), eukaryotic type; edd (Meso_0157): Phosphogluconate dehydratase (EC 4.2.1.12).
- fba. Site: CATTTCAATCGATTAGGGAG at -86 (score 4.8). Genes: fba (Meso_3436): Fructose-bisphosphate aldolase class I (EC 4.1.2.13).
- pckA. Sites: GCGTTTAAACGATTTAGTGA at -162 (score 4.5); TTTTTAAATCGATTAAAGAA at -132 (score 5.5). Genes: pckA (Meso_3502): Phosphoenolpyruvate carboxykinase (EC 4.1.1.49).
- glpX. Site: TTATTCAATCGATTCATATT at -129 (score 5). Genes: glpX (Meso_0989): Fructose-1,6-bisphosphatase, GlpX type (EC 3.1.3.11).

Regulon: PckR regulon
Biological process: Central carbohydrate metabolism
Regulator family: LacI
Regulator locus tag: Meso_2846
Regulog: PckR - Rhizobiales
